MNXR171241: D-lysine carboxy-lyase

Reaction: D-lysine + H(+) = CO2 + cadaverine
Mass and charge balanced.
EC numbers: 4.1.1.116 (D-ornithine/D-lysine decarboxylase)

The same reaction in each source database:
- KEGG R12305 (D-lysine carboxy-lyase): D-Lysine <=> Cadaverine + CO2
- MetaCyc RXN-20176: D-lysine + H+ => cadaverine + CO2
- Rhea 59052: D-lysine + H(+) = cadaverine + CO2
